Reaction: 5-guanidino-2-oxopentanoate + L-alanine = pyruvate + L-arginine
Mass and charge balanced.

The same reaction in each source database:
- BiGG: L-Alanine + 2-Oxoarginine = L-Arginine + Pyruvate
- KEGG: L-Arginine + Pyruvate <=> 5-Guanidino-2-oxopentanoate + L-Alanine
- MetaCyc: L-arginine + pyruvate <=> 5-guanidino-2-oxopentanoate + L-alanine
- Rhea: L-arginine + pyruvate = 5-guanidino-2-oxopentanoate + L-alanine
- ModelSEED: Pyruvate + L-Arginine = L-Alanine + 2-Oxo-5-guanidinopentanoate
- ModelSEED: Pyruvate + L-Arginine = L-Alanine + 2-Oxoarginine

Names: L Arginine pyruvate transaminase; L-arginine:pyruvate aminotransferase; ATase; AruH; L-Arginine pyruvate transaminase; R08197; arginine-pyruvate transaminase; arginine:pyruvate transaminase; ARUH; arginine--pyruvate transaminase
EC numbers: 2.6.1.84 (arginine--pyruvate transaminase)
Source identifiers: BiGG ARUH, KEGG R08197, MetaCyc RXN-8956, Rhea 13833, ModelSEED rxn11731, ModelSEED rxn12670
MetaNetX MNXR96038
